Subunit: MYO1C
Organism: Homo sapiens

Complexes listed under this subunit:
- Cdh23-Myo1c complex: MYO1C, MYO1F, MYO1E, CDH23 [Compleat; PMID 15057245]